Pathway figure: The coagulation cascade is a sophisticated regulatory network controlling the formation of fibrin fiber
Paper: Exploring potential anticoagulant drug formulations using thrombin generation test. Elena Zavyalova, et al. Biochem Biophys Rep. 2016 Mar;5:111-119. PMC5600416, F1

Caption: The coagulation cascade is a sophisticated regulatory network controlling the formation of fibrin fiber. Tissue factor triggers coagulation under vessel damage, whereas factor XII induces supplementary contact activation intrinsic pathway. HK – high molecular weight kininogen, PL – phospholipid surface, TM – thrombomodulin, APC – activated protein C, TFPI – tissue factor pathway inhibitor. The scheme is derived from a diagram from Enzyme Research Laboratories .
